Adenylosuccinate synthetase isozyme 1 (ADSSL1, UniProt Q8N142)

Organism: Homo sapiens
Cofactors: 2 Magnesium
EC: 6.3.4.4
Copies in the complex: 2

Function:
Component of the purine nucleotide cycle (PNC), which interconverts IMP and AMP to regulate the nucleotide levels in various tissues, and which contributes to glycolysis and ammoniagenesis. Catalyzes the first committed step in the biosynthesis of AMP from IMP (By similarity).

Reactions catalysed:
Guanosine triphosphate + Inosinic acid + L-Aspartic acid <=> Guanosine diphosphate + Phosphate + Adenylsuccinic acid